Participants:
- L-2-aminopentanoate [L-2-aminopentanoic acid zwitterion]: CHEBI:58441; formula C5H11NO2, charge 0; SMILES CCC[C@H]([NH3+])C(=O)[O-]
- NAD(+) [NAD(1−)]: CHEBI:57540; formula C21H26N7O14P2, charge -1; SMILES NC(=O)c1ccc[n+]([C@@H]2O[C@H](COP(=O)([O-])OP(=O)([O-])OC[C@H]3O[C@@H](n4cnc5c(N)ncnc54)[C@H](O)[C@@H]3O)[C@@H](O)[C@H]2O)c1
- H2O [water]: CHEBI:15377; formula H2O, charge 0; SMILES O
- 2-oxopentanoate: CHEBI:28644; formula C5H7O3, charge -1; SMILES CCCC(=O)C(=O)[O-]
- NH4(+) [ammonium]: CHEBI:28938; formula H4N, charge 1; SMILES [NH4+]
- NADH [NADH(2−)]: CHEBI:57945; formula C21H27N7O14P2, charge -2; SMILES NC(=O)C1=CN([C@@H]2O[C@H](COP(=O)([O-])OP(=O)([O-])OC[C@H]3O[C@@H](n4cnc5c(N)ncnc54)[C@H](O)[C@@H]3O)[C@@H](O)[C@H]2O)C=CC1
- H(+) [hydron]: CHEBI:15378; formula H, charge 1; SMILES [H+]
Reaction SMILES (left to right): CCC[C@H]([NH3+])C(=O)[O-].NC(=O)C1=CC=C[N+]([C@@H]2O[C@H](COP(=O)([O-])OP(=O)([O-])OC[C@H]3O[C@@H](N4C=NC5=C4N=CN=C5N)[C@H](O)[C@@H]3O)[C@@H](O)[C@H]2O)=C1.[H]O[H]>>CCCC(=O)C(=O)[O-].[H][N+]([H])([H])[H].NC(=O)C1=CN([C@@H]2O[C@H](COP(=O)([O-])OP(=O)([O-])OC[C@H]3O[C@@H](N4C=NC5=C4N=CN=C5N)[C@H](O)[C@@H]3O)[C@@H](O)[C@H]2O)C=CC1.[H+]
Status: approved, chemically balanced.

Literature: PMID:670223, PMID:2803248

These participants make up RHEA:37035: L-2-aminopentanoate + NAD(+) + H2O = 2-oxopentanoate + NH4(+) + NADH + H(+)
Gene Ontology function: GO:0050018 amino-acid dehydrogenase [NAD(P)+] activity
Specific form of: an L-alpha-amino acid + NAD(+) + H2O = a 2-oxocarboxylate + NH4(+) + NADH + H(+) (RHEA:10396)
